# AIMP2 (aminoacyl tRNA synthetase complex interacting multifunctional protein 2)

Organism: Homo sapiens
Source: PhosphoSitePlus regulatory sites

Modified sites with a known effect (1):
- S156 phosphorylation: LSTVHTHsSVKSVPE | domain Thioredoxin_16 | function: molecular association, regulation; intracellular localization | process: cell growth, inhibited | protein binding: EPRS (disrupted) | note: nuclear localization; reduced association with MSC | PMID 27197155

Protein type: Translation; Translation regulation
UniProt: Q13155
